Lipopolysaccharide Biosynthesis,  Recycling in Shigella boydii Sb227
Subsystem of iSBO_1134, a genome-scale metabolic model of Shigella boydii Sb227. It holds 6 reactions and 3 genes.

1. Galactosyltransferase I  LPS R1 core synthesis
   R1 glucosyl glucosyl glucosyl inner core oligosaccharide lipid A + UDPgalactose → R1 galactosyl glucosyl glucosyl glucosyl inner core oligosaccharide lipid A + H+ + UDP  (cytosol)
   Genes: waaJ [SBO_3630]

2. Galactosyltransferase II  LPS R1 core synthesis
   R1 galactosyl glucosyl glucosyl glucosyl inner core oligosaccharide lipid A + UDPgalactose → Core oligosaccharide lipid A + H+ + UDP  (cytosol)
   Genes: waaW [SBO_3628]

3. Galactosyltransferase I  LPS R1 core synthesis
   R1 glucosyl glucosyl glucosyl inner core oligosaccharide lipid A with laurate + UDPgalactose → R1 galactosyl glucosyl glucosyl glucosyl inner core oligosaccharide lipid A with laurate + H+ + UDP  (cytosol)
   Genes: waaJ [SBO_3630]

4. Galactosyltransferase II  LPS R1 core synthesis
   R1 galactosyl glucosyl glucosyl glucosyl inner core oligosaccharide lipid A with laurate + UDPgalactose → Core oligosaccharide lipid A with laurate + H+ + UDP  (cytosol)
   Genes: waaW [SBO_3628]

5. LPS heptose kinase II  LPS core synthesis
   ATP + Heptosyl phospho heptosyl heptosyl kdo2 lipidA with laurate → ADP + H+ + R1 inner core oligosaccharide lipid A E coli with laurate  (cytosol)
   Genes: waaY [SBO_3629]

6. LPS heptose kinase II  LPS core synthesis
   ATP + Heptosyl-phospho-heptosyl-heptosyl-kdo2-lipidA → ADP + H+ + R1 inner core oligosaccharide lipid A E coli  (cytosol)
   Genes: waaY [SBO_3629]